MNXR166571: reaction in the MetaNetX namespace

Reaction: nitrite [side 1] + 3 a ubiquinol [side 2] = 3 a ubiquinone [side 2] + NH4(+) [side 1] + 2 H2O [side 1]
Not balanced or not checked. Transport between compartments.

The same reaction in each source database:
- Rhea 29151: 3 a ubiquinol(in) + nitrite(out) + 2 H(+)(out) = 3 a ubiquinone(in) + NH4(+)(out) + 2 H2O(out)
